Metabolic engineering of oleaginous yeast Rhodotorula toruloides for overproduction of triacetic acid lactone
Metabolic engineering of oleaginous yeast Rhodotorula toruloides for overproduction of triacetic acid lactone. Mingfeng Cao, et al. Biotechnol Bioeng. 2022 Sep;119(9):2529-2540. PMC9540541, F2

Metabolic pathway engineering for triacetic acid lactone biosynthesis in Rhodotorula toruloides. ACC1, acetyl‐CoA carboxylase; ACL1, ATP‐citrate lyase; ACS1, acetyl‐CoA synthetase; PDC1, pyruvate decarboxylase; ALD5, acetylaldehyde dehydrogenase; AMPD1, AMP deaminase; CIT2, peroxisomal citrate synthase; DGA1, diacylglycerol acyltransferase; GhPS, 2‐pyrone synthase from Gerbera hybrida; LRO1, lecithin cholesterol acyltransferase; ME1, malic enzyme; MLS1, cytosolic malate synthase; PDH, pyruvate dehydrogenase; PEX10, peroxisomal matrix protein; PYC1, pyruvate carboxylase; YLACL1, ATP‐citrate lyase from Yarrowia lipolytica. Some metabolites were not positioned following their intracellular compartmentalization.

Automatic matches of the figure's words to Homo sapiens gene names (unchecked): ME1, TH, AMPD1, PEX10
